Organism: Mus musculus
Source: PhosphoSitePlus regulatory sites

Modified sites with a known effect (4):
- S28 phosphorylation: PKEVEEDsEDEEMSE | function: molecular association, regulation | process: carcinogenesis, induced; cell growth, induced; transcription, induced | other binding: RNA (induced) | PMID 37039106
- S34 phosphorylation: DSEDEEMsEDEDDSS | function: molecular association, regulation | process: carcinogenesis, induced; cell growth, induced; transcription, induced | other binding: RNA (induced) | PMID 37039106
- S40 phosphorylation: MSEDEDDsSGEEEVV | function: molecular association, regulation | process: carcinogenesis, induced; cell growth, induced; transcription, induced | other binding: RNA (induced) | PMID 37039106
- S41 phosphorylation: SEDEDDSsGEEEVVI | function: molecular association, regulation | process: carcinogenesis, induced; cell growth, induced; transcription, induced | other binding: RNA (induced) | PMID 37039106

Protein: Ncl (nucleolin multifunctional protein)
Protein type: DNA-binding; Helicase; Nuclear receptor co-regulator; Nucleolus; RNA-binding
UniProt: P09405
